Automatic matches of the figure's words to Homo sapiens gene names (unchecked): SMAD4, SMAD3, PTEN, SMAD2, SRC

Caption: Positive and negative effects of PTEN on TGF-β, Notch, TNF, and integrin signaling pathways. Upon binding of TGF-β, the TGF-β receptor (TGF-βR) induces the phosphorylation of and nuclear translocation of SMADs, while the latter regulate transcription of EMT factors. TGF-β may potentially increase the protein level of PTEN via its phosphorylation. Notch signaling also regulates the expression of PTEN. The cleaved part of Notch receptors affects the transcription of different genes, including PTEN, which is a direct transcriptional target of Notch3. Notch1 downregulates PTEN expression. The NF-κB (Nuclear factor-κB) pathway is activated via LTRs, TNF receptors, and receptors for cytokines (e.g., IL-1R). The NFκB family consists of five subunits: Rel (c-Rel), p65 (RelA, NFκB3), RelB, p50 (NFκB1), and p52 (NFκB2). AKT-dependent activation of NF-κB induces the expression of Snail, which in turn inhibits the expression of PTEN, thereby forming the PTEN/Akt/NF-κB/Snail feedback loop. Integrins are involved in the regulation of cell adhesion to an extracellular matrix. The expression of PTEN inhibits migration and invasion through the αVβ6 integrin signaling pathway. There is a crosstalk between PTEN and FAK. On the one hand, PTEN interacts with and de-phosphorylates FAK tyrosine kinase thereby inhibiting the integrin-mediated migration and invasion of cancer cells. On the other hand, FAK phosphorylates PTEN at Tyr336, which increases the phosphatase activity and protein stability of PTEN. Interactions of PTEN with FAK and paxillin, respectively, weaken their interactions with ECM components. Thus, PTEN may contribute to the process of destabilization of cell adhesion to ECM.
Paper: The Role of PTEN in Epithelial–Mesenchymal Transition. Olga Fedorova, et al. Cancers (Basel). 2022 Aug;14(15):3786. PMC9367281, F4
Pathway figure: PTEN in Epithelial–Mesenchymal Transition
